Reaction: penicillinate anion (CHEBI:51356) + water (CHEBI:15377) => 6-aminopenicillanic acid zwitterion (CHEBI:57869) + carboxylic acid anion (CHEBI:29067)

Mechanism proposal 1 (rating 3 of 3): The penicillin binds in the active site near to the reactive N-terminal serine. The amino group enhances the serines nucleophilic character (via a bridging water) allowing it to attack the carbonyl carbon at the amide bond to be cleaved. The tetrahedral intermediate is stabilised by the side chain of asparagine 241 and the main chain nitrogen of alanine 69. The bond is then cleaved and the two reaction products are released.
Step 1. Ser 290 N-terminus deprotonates its own hydroxyl group which activates it to nucleophilically attack the carbonyl group of the amide bond of penicillin.
Step 2. The oxyanion initiates an elimination which results in the cleavage of the amide bond and the N-terminal product accepts a proton from the N-terminus of Ser290.
Step 3. The N-terminus of Ser290 abstracts a proton from a water molecule which activates it to nucleophilically attack the carbon of the carbonyl group.
Step 4. The oxyanion initiates an elimination which results in the cleavage acyl-enzyme bond which releases Ser290 which then accepts a proton from its N-terminus and thus returns the active site to its native state.
Chemical components: bimolecular nucleophilic addition, enzyme-substrate complex formation, native state of enzyme regenerated, overall product formed, enzyme-substrate complex cleavage, rate-determining step, unimolecular elimination by the conjugate base, intermediate collapse, heterolysis, overall reactant used, intermediate formation, proton transfer
References: (PMID:11601852); (PMID:7816145); (PMID:9813130); (PMID:10331865); doi:10.1021/cs5002898

Catalytic residues:
- Asn530 (Asn241 in PDB 1pnl chain B, CATH 3.60.20.10), main-N: electrostatic stabiliser
- Asn530 (Asn241 in PDB 1pnl chain B, CATH 3.60.20.10), main-C: electrostatic stabiliser
- Ser290 (Ser1 in PDB 1pnl chain B, CATH 3.60.20.10), N-term: proton acceptor, proton donor
- Ser290 (Ser1 in PDB 1pnl chain B, CATH 3.60.20.10): nucleofuge, nucleophile, proton acceptor, proton donor
- Ala358 (Ala69 in PDB 1pnl chain B, CATH 3.60.20.10), main-N: electrostatic stabiliser

The enzyme is penicillin amidase (peptidase S45 family) (EC 3.5.1.11), M-CSA entry 841. Reference protein: pac (P06875) of Escherichia coli.
Penicillin acylase is a widely distributed enzyme among bacteria, yeast and fungi. It is used industrially in the production of 6-aminopenicillanic acid, the starting point for the synthesis of penicillins. In vivo it is thought to have a role in the use of aromatic compounds as carbon sources.
